Category: Postsynaptic density
Organism: Homo sapiens
Source: UniProt location, location

Members (94):
1. ABI1, ADCY8, ADGRB1, ANKS1B, ARC, ARF1, ARHGAP32, ARHGEF9, ATP7A, BAALC, BCR, CABP1, CAMK2A, CAMK2N1, CDK5, CNIH2, CPEB1, CPEB3, CPEB4, DBNL, DGKI, DISC1, DLG1, DLG2, DLG4, DLG5, DLGAP1, DLGAP2, DLGAP3, DNM2, DRP2, DTNB, DTNBP1, FABP5, FAM81A, FRMPD2, GIT1, GOPC, GPER1, GPHN, GPR50, GRIN3A, GRIP1, HOMER1, HOMER2, HOMER3, IGSF9B, INPP4A, INSYN1, INSYN2A
2. IQSEC1, IQSEC3, KLHL17, LRRC7, LZTS1, LZTS3, MINK1, MPDZ, MPP2, NCS1, NEURL1, NLGN1, NPTN, NSMF, NTRK2, PDLIM5, PICK1, PJA2, PPP1R9B, PRKN, PRR12, PSD3, PTEN, PTPRS, RGS14, RNF112, RUSC1, SEMA4F, SH2D5, SHANK1, SHANK2, SHANK3, SHISA6, SIPA1L1, SORCS3, SRCIN1, SRGAP2, SYNPO, SYT11, TANC1, TMEM108, UBE3B, ZDHHC15, ZDHHC2